Integrin trafficking and endoplasmic reticulum (ER) to Golgi protein export pathways.A
Galectin-1 Is Implicated in the Protein Kinase C ε/Vimentin-Controlled Trafficking of Integrin-β1 in Glioblastoma Cells. Shannon Fortin, et al. Brain Pathol. 2010 Jan;20(1):39-49. PMC2805865, F4

Integrin trafficking and endoplasmic reticulum (ER) to Golgi protein export pathways.A. Integrin trafficking depicting the two main pathways of internalization, clathrin-mediated and caveolar, as well as the pathways for recycling. Clathrin-mediated internalization utilizes clathrin coated pits, whereas caveolar internalization utilizes dynamin GTPase to form vesicles containing lipid rafts and caveolin protein. Recycling occurs through fusion to early endosomes and proceeds either via Rab4 signaling through a short loop pathway or via Rab11 signaling through a long loop pathway where proteins pass through the perinuclear recyling complex. Respective integrins and their trafficking mediators are listed above the suggested pathways that they utilize (, , , , ). B. ER to Golgi protein export depicting coat protein complex II (COPII)-mediated anterograde transport and coat protein complex I (COPI)-mediated retrograde transport between the ER and the Golgi complex. COPII assembly commences with Sar1 G-protein activation by the Sec12 guanine nucleotide exchange factor, followed by the recruitment of the Sec23–24 heterodimer that recognizes ER export signals on cargo proteins for inclusion in vesicles. The Sar1-Sec23–24 complex recruits the Sec13–31 heterodimer that facilitates final budding and vesicle formation from the ER. Vesicles proceed to the ER–Golgi intermediate compartment (ERGIC), which is also called vesicular tubular clusters (VTC), the complex of which transports proteins to the Golgi destination for eventual final export (, , ). GTP = guanosine-5′-triphosphate; SNARE = N-ethylmaleimide-sensitive fusion protein attachment protein receptor. PKC = protein kinase C.
